MNXR157358: Fatty Acid Beta Oxidation (C16:4->C14:3), Mitochondrial

Reaction: NADH (MNXM10) + acetyl-CoA (MNXM1104266) + H(+) (MNXM1) + 5,8,11-Tetradecatrienoyl Coenzyme A (MNXM744458) = CoA (MNXM727276) + (2E,7Z,10Z,13Z)-hexadecatetraenoyl-CoA (MNXM744415) + NAD(+) (MNXM8) + H2O (WATER)
Mass and charge balanced.

The same reaction in each source database:
- BiGG FAOXC164C143m (Fatty Acid Beta Oxidation (C16:4->C14:3), Mitochondrial): Acetyl-CoA + H+ + Nicotinamide adenine dinucleotide - reduced + 5,8,11-Tetradecatrienoyl Coenzyme A = Coenzyme A + H2O H2O + Nicotinamide adenine dinucleotide + 2,7,10,13-Hexadecatetraenoyl Coenzyme A
- BiGG FAOXC164C143x (Fatty Acid Beta Oxidation (C16:4->C14:3), Peroxisomal): Acetyl-CoA + H+ + Nicotinamide adenine dinucleotide - reduced + 5,8,11-Tetradecatrienoyl Coenzyme A = Coenzyme A + H2O H2O + Nicotinamide adenine dinucleotide + 2,7,10,13-Hexadecatetraenoyl Coenzyme A
